GYG1 deficiency
KEGG variant 2992v1, Homo sapiens
Type: Loss of function
Gene: GYG1  glycogenin 1

[Variations]
mutations; OmimVar: 603942

[Networks]
Glycogen metabolism (nt06017)

[Diseases]
Glycogen storage disease type XV (H01955)

[References]
Moslemi AR et al. Glycogenin-1 deficiency and inactivated priming of glycogen synthesis. N Engl J Med 362:1203-10 (2010) PMID:20357282
